Reaction: 2-dehydro-3-deoxy-L-fuconate:NAD+ 4-oxidoreductase
KEGG reaction R10690

[Equation]
2-Dehydro-3-deoxy-L-fuconate + NAD+ <=> 2,4-Diketo-3-deoxy-L-fuconate + NADH + H+

[Compounds]
- NAD+ (C00003, C21H28N7O14P2)
- NADH (C00004, C21H29N7O14P2)
- H+ (C00080, H)
- 2-Dehydro-3-deoxy-L-fuconate (C03827, C6H10O5)
- 2,4-Diketo-3-deoxy-L-fuconate (C20781, C6H8O5)

[Substrate-product pairs]
- NAD+ / NADH (RC00001)
- 2-Dehydro-3-deoxy-L-fuconate / 2,4-Diketo-3-deoxy-L-fuconate (RC00089)

[Pathways]
- Fructose and mannose metabolism (map00051)
- Metabolic pathways (map01100)
- Microbial metabolism in diverse environments (map01120)

[Enzymes]
- 2-dehydro-3-deoxy-L-fuconate 4-dehydrogenase (EC 1.1.1.434)
- (EC 1.1.1.-)

[Orthologs]
- 2-dehydro-3-deoxy-L-fuconate 4-dehydrogenase (K18335)

[Cross-references]
- RHEA: 75194
